Lai2014 - Hemiconcerted MWC model of intact calmodulin with two targets (BioModels BIOMD0000000574) (part 2 of 6)

Organism: Mammalia
Publication: PMID 25611683
Annotated as: GO:0004683

Lai2014 - Hemiconcerted MWC model of intact calmodulin with two targets
This model is described in the article:
Modulation of calmodulin lobes by different targets: an allosteric model with hemiconcerted conformational transitions.
Lai M, Brun D, Edelstein SJ, Le Novère N.
PLoS Comput. Biol. 2015 Jan; 11(1): e1004063
Abstract:
Calmodulin is a calcium-binding protein ubiquitous in eukaryotic cells, involved in numerous calcium-regulated biological phenomena, such as synaptic plasticity, muscle contraction, cell cycle, and circadian rhythms. It exibits a characteristic dumbell shape, with two globular domains (N- and C-terminal lobe) joined by a linker region. Each lobe can take alternative conformations, affected by the binding of calcium and target proteins. Calmodulin displays considerable functional flexibility due to its capability to bind different targets, often in a tissue-specific fashion. In various specific physiological environments (e.g. skeletal muscle, neuron dendritic spines) several targets compete for the same calmodulin pool, regulating its availability and affinity for calcium. In this work, we sought to understand the general principles underlying calmodulin modulation by different target proteins, and to account for simultaneous effects of multiple competing targets, thus enabling a more realistic simulation of calmodulin-dependent pathways. We built a mechanistic allosteric model of calmodulin, based on an hemiconcerted framework: each calmodulin lobe can exist in two conformations in thermodynamic equilibrium, with different affinities for calcium and different affinities for each target. Each lobe was allowed to switch conformation on its own. The model was parameterised and validated against experimental data from the literature. In spite of its simplicity, a two-state allosteric model was able to satisfactorily represent several sets of experiments, in particular the binding of calcium on intact and truncated calmodulin and the effect of different skMLCK peptides on calmodulin's saturation curve. The model can also be readily extended to include multiple targets. We show that some targets stabilise the low calcium affinity T state while others stabilise the high affinity R state. Most of the effects produced by calmodulin targets can be explained as modulation of a pre-existing dynamic equilibrium between different conformations of calmodulin's lobes, in agreement with linkage theory and MWC-type models.

80. ca binding to cam_RR_AC_tbp on site B: ca + cam_RR_AC_tbp <=> cam_RR_ABC_tbp
   modifiers: ca, cam_RR_AC_tbp, cam_RR_ABC_tbp
   rate = cytosol * (kon_BR * ca * cam_RR_AC_tbp - koff_BR * cam_RR_ABC_tbp)
81. ca binding to cam_RR_AB_tbp on site C: ca + cam_RR_AB_tbp <=> cam_RR_ABC_tbp
   modifiers: ca, cam_RR_AB_tbp, cam_RR_ABC_tbp
   rate = cytosol * (kon_CR * ca * cam_RR_AB_tbp - koff_CR * cam_RR_ABC_tbp)
82. ca binding to cam_RR_BD_0 on site A: ca + cam_RR_BD_0 <=> cam_RR_ABD_0
   modifiers: ca, cam_RR_BD_0, cam_RR_ABD_0
   rate = cytosol * (kon_AR * ca * cam_RR_BD_0 - koff_AR * cam_RR_ABD_0)
83. ca binding to cam_RR_AD_0 on site B: ca + cam_RR_AD_0 <=> cam_RR_ABD_0
   modifiers: ca, cam_RR_AD_0, cam_RR_ABD_0
   rate = cytosol * (kon_BR * ca * cam_RR_AD_0 - koff_BR * cam_RR_ABD_0)
84. ca binding to cam_RR_AB_0 on site D: ca + cam_RR_AB_0 <=> cam_RR_ABD_0
   modifiers: ca, cam_RR_AB_0, cam_RR_ABD_0
   rate = cytosol * (kon_DR * ca * cam_RR_AB_0 - koff_DR * cam_RR_ABD_0)
85. rbp binding to cam_RR_ABD_0: rbp + cam_RR_ABD_0 <=> cam_RR_ABD_rbp
   modifiers: rbp, cam_RR_ABD_0, cam_RR_ABD_rbp
   rate = cytosol * (kon_rbp * rbp * cam_RR_ABD_0 - koff_rbp_RR * cam_RR_ABD_rbp)
86. ca binding to cam_RR_BD_rbp on site A: ca + cam_RR_BD_rbp <=> cam_RR_ABD_rbp
   modifiers: ca, cam_RR_BD_rbp, cam_RR_ABD_rbp
   rate = cytosol * (kon_AR * ca * cam_RR_BD_rbp - koff_AR * cam_RR_ABD_rbp)
87. ca binding to cam_RR_AD_rbp on site B: ca + cam_RR_AD_rbp <=> cam_RR_ABD_rbp
   modifiers: ca, cam_RR_AD_rbp, cam_RR_ABD_rbp
   rate = cytosol * (kon_BR * ca * cam_RR_AD_rbp - koff_BR * cam_RR_ABD_rbp)
88. ca binding to cam_RR_AB_rbp on site D: ca + cam_RR_AB_rbp <=> cam_RR_ABD_rbp
   modifiers: ca, cam_RR_AB_rbp, cam_RR_ABD_rbp
   rate = cytosol * (kon_DR * ca * cam_RR_AB_rbp - koff_DR * cam_RR_ABD_rbp)
89. tbp binding to cam_RR_ABD_0: tbp + cam_RR_ABD_0 <=> cam_RR_ABD_tbp
   modifiers: tbp, cam_RR_ABD_0, cam_RR_ABD_tbp
   rate = cytosol * (kon_tbp * tbp * cam_RR_ABD_0 - koff_tbp_RR * cam_RR_ABD_tbp)
90. ca binding to cam_RR_BD_tbp on site A: ca + cam_RR_BD_tbp <=> cam_RR_ABD_tbp
   modifiers: ca, cam_RR_BD_tbp, cam_RR_ABD_tbp
   rate = cytosol * (kon_AR * ca * cam_RR_BD_tbp - koff_AR * cam_RR_ABD_tbp)
91. ca binding to cam_RR_AD_tbp on site B: ca + cam_RR_AD_tbp <=> cam_RR_ABD_tbp
   modifiers: ca, cam_RR_AD_tbp, cam_RR_ABD_tbp
   rate = cytosol * (kon_BR * ca * cam_RR_AD_tbp - koff_BR * cam_RR_ABD_tbp)
92. ca binding to cam_RR_AB_tbp on site D: ca + cam_RR_AB_tbp <=> cam_RR_ABD_tbp
   modifiers: ca, cam_RR_AB_tbp, cam_RR_ABD_tbp
   rate = cytosol * (kon_DR * ca * cam_RR_AB_tbp - koff_DR * cam_RR_ABD_tbp)
93. ca binding to cam_RR_CD_0 on site A: ca + cam_RR_CD_0 <=> cam_RR_ACD_0
   modifiers: ca, cam_RR_CD_0, cam_RR_ACD_0
   rate = cytosol * (kon_AR * ca * cam_RR_CD_0 - koff_AR * cam_RR_ACD_0)
94. ca binding to cam_RR_AD_0 on site C: ca + cam_RR_AD_0 <=> cam_RR_ACD_0
   modifiers: ca, cam_RR_AD_0, cam_RR_ACD_0
   rate = cytosol * (kon_CR * ca * cam_RR_AD_0 - koff_CR * cam_RR_ACD_0)
95. ca binding to cam_RR_AC_0 on site D: ca + cam_RR_AC_0 <=> cam_RR_ACD_0
   modifiers: ca, cam_RR_AC_0, cam_RR_ACD_0
   rate = cytosol * (kon_DR * ca * cam_RR_AC_0 - koff_DR * cam_RR_ACD_0)
96. rbp binding to cam_RR_ACD_0: rbp + cam_RR_ACD_0 <=> cam_RR_ACD_rbp
   modifiers: rbp, cam_RR_ACD_0, cam_RR_ACD_rbp
   rate = cytosol * (kon_rbp * rbp * cam_RR_ACD_0 - koff_rbp_RR * cam_RR_ACD_rbp)
97. ca binding to cam_RR_CD_rbp on site A: ca + cam_RR_CD_rbp <=> cam_RR_ACD_rbp
   modifiers: ca, cam_RR_CD_rbp, cam_RR_ACD_rbp
   rate = cytosol * (kon_AR * ca * cam_RR_CD_rbp - koff_AR * cam_RR_ACD_rbp)
98. ca binding to cam_RR_AD_rbp on site C: ca + cam_RR_AD_rbp <=> cam_RR_ACD_rbp
   modifiers: ca, cam_RR_AD_rbp, cam_RR_ACD_rbp
   rate = cytosol * (kon_CR * ca * cam_RR_AD_rbp - koff_CR * cam_RR_ACD_rbp)
99. ca binding to cam_RR_AC_rbp on site D: ca + cam_RR_AC_rbp <=> cam_RR_ACD_rbp
   modifiers: ca, cam_RR_AC_rbp, cam_RR_ACD_rbp
   rate = cytosol * (kon_DR * ca * cam_RR_AC_rbp - koff_DR * cam_RR_ACD_rbp)
100. tbp binding to cam_RR_ACD_0: tbp + cam_RR_ACD_0 <=> cam_RR_ACD_tbp
   modifiers: tbp, cam_RR_ACD_0, cam_RR_ACD_tbp
   rate = cytosol * (kon_tbp * tbp * cam_RR_ACD_0 - koff_tbp_RR * cam_RR_ACD_tbp)
101. ca binding to cam_RR_CD_tbp on site A: ca + cam_RR_CD_tbp <=> cam_RR_ACD_tbp
   modifiers: ca, cam_RR_CD_tbp, cam_RR_ACD_tbp
   rate = cytosol * (kon_AR * ca * cam_RR_CD_tbp - koff_AR * cam_RR_ACD_tbp)
102. ca binding to cam_RR_AD_tbp on site C: ca + cam_RR_AD_tbp <=> cam_RR_ACD_tbp
   modifiers: ca, cam_RR_AD_tbp, cam_RR_ACD_tbp
   rate = cytosol * (kon_CR * ca * cam_RR_AD_tbp - koff_CR * cam_RR_ACD_tbp)
103. ca binding to cam_RR_AC_tbp on site D: ca + cam_RR_AC_tbp <=> cam_RR_ACD_tbp
   modifiers: ca, cam_RR_AC_tbp, cam_RR_ACD_tbp
   rate = cytosol * (kon_DR * ca * cam_RR_AC_tbp - koff_DR * cam_RR_ACD_tbp)
104. ca binding to cam_RR_CD_0 on site B: ca + cam_RR_CD_0 <=> cam_RR_BCD_0
   modifiers: ca, cam_RR_CD_0, cam_RR_BCD_0
   rate = cytosol * (kon_BR * ca * cam_RR_CD_0 - koff_BR * cam_RR_BCD_0)
105. ca binding to cam_RR_BD_0 on site C: ca + cam_RR_BD_0 <=> cam_RR_BCD_0
   modifiers: ca, cam_RR_BD_0, cam_RR_BCD_0
   rate = cytosol * (kon_CR * ca * cam_RR_BD_0 - koff_CR * cam_RR_BCD_0)
106. ca binding to cam_RR_BC_0 on site D: ca + cam_RR_BC_0 <=> cam_RR_BCD_0
   modifiers: ca, cam_RR_BC_0, cam_RR_BCD_0
   rate = cytosol * (kon_DR * ca * cam_RR_BC_0 - koff_DR * cam_RR_BCD_0)
107. rbp binding to cam_RR_BCD_0: rbp + cam_RR_BCD_0 <=> cam_RR_BCD_rbp
   modifiers: rbp, cam_RR_BCD_0, cam_RR_BCD_rbp
   rate = cytosol * (kon_rbp * rbp * cam_RR_BCD_0 - koff_rbp_RR * cam_RR_BCD_rbp)
108. ca binding to cam_RR_CD_rbp on site B: ca + cam_RR_CD_rbp <=> cam_RR_BCD_rbp
   modifiers: ca, cam_RR_CD_rbp, cam_RR_BCD_rbp
   rate = cytosol * (kon_BR * ca * cam_RR_CD_rbp - koff_BR * cam_RR_BCD_rbp)
109. ca binding to cam_RR_BD_rbp on site C: ca + cam_RR_BD_rbp <=> cam_RR_BCD_rbp
   modifiers: ca, cam_RR_BD_rbp, cam_RR_BCD_rbp
   rate = cytosol * (kon_CR * ca * cam_RR_BD_rbp - koff_CR * cam_RR_BCD_rbp)
110. ca binding to cam_RR_BC_rbp on site D: ca + cam_RR_BC_rbp <=> cam_RR_BCD_rbp
   modifiers: ca, cam_RR_BC_rbp, cam_RR_BCD_rbp
   rate = cytosol * (kon_DR * ca * cam_RR_BC_rbp - koff_DR * cam_RR_BCD_rbp)
111. tbp binding to cam_RR_BCD_0: tbp + cam_RR_BCD_0 <=> cam_RR_BCD_tbp
   modifiers: tbp, cam_RR_BCD_0, cam_RR_BCD_tbp
   rate = cytosol * (kon_tbp * tbp * cam_RR_BCD_0 - koff_tbp_RR * cam_RR_BCD_tbp)
112. ca binding to cam_RR_CD_tbp on site B: ca + cam_RR_CD_tbp <=> cam_RR_BCD_tbp
   modifiers: ca, cam_RR_CD_tbp, cam_RR_BCD_tbp
   rate = cytosol * (kon_BR * ca * cam_RR_CD_tbp - koff_BR * cam_RR_BCD_tbp)
113. ca binding to cam_RR_BD_tbp on site C: ca + cam_RR_BD_tbp <=> cam_RR_BCD_tbp
   modifiers: ca, cam_RR_BD_tbp, cam_RR_BCD_tbp
   rate = cytosol * (kon_CR * ca * cam_RR_BD_tbp - koff_CR * cam_RR_BCD_tbp)
114. ca binding to cam_RR_BC_tbp on site D: ca + cam_RR_BC_tbp <=> cam_RR_BCD_tbp
   modifiers: ca, cam_RR_BC_tbp, cam_RR_BCD_tbp
   rate = cytosol * (kon_DR * ca * cam_RR_BC_tbp - koff_DR * cam_RR_BCD_tbp)
115. ca binding to cam_RR_BCD_0 on site A: ca + cam_RR_BCD_0 <=> cam_RR_ABCD_0
   modifiers: ca, cam_RR_BCD_0, cam_RR_ABCD_0
   rate = cytosol * (kon_AR * ca * cam_RR_BCD_0 - koff_AR * cam_RR_ABCD_0)
116. ca binding to cam_RR_ACD_0 on site B: ca + cam_RR_ACD_0 <=> cam_RR_ABCD_0
   modifiers: ca, cam_RR_ACD_0, cam_RR_ABCD_0
   rate = cytosol * (kon_BR * ca * cam_RR_ACD_0 - koff_BR * cam_RR_ABCD_0)
117. ca binding to cam_RR_ABD_0 on site C: ca + cam_RR_ABD_0 <=> cam_RR_ABCD_0
   modifiers: ca, cam_RR_ABD_0, cam_RR_ABCD_0
   rate = cytosol * (kon_CR * ca * cam_RR_ABD_0 - koff_CR * cam_RR_ABCD_0)
118. ca binding to cam_RR_ABC_0 on site D: ca + cam_RR_ABC_0 <=> cam_RR_ABCD_0
   modifiers: ca, cam_RR_ABC_0, cam_RR_ABCD_0
   rate = cytosol * (kon_DR * ca * cam_RR_ABC_0 - koff_DR * cam_RR_ABCD_0)
119. rbp binding to cam_RR_ABCD_0: rbp + cam_RR_ABCD_0 <=> cam_RR_ABCD_rbp
   modifiers: rbp, cam_RR_ABCD_0, cam_RR_ABCD_rbp
   rate = cytosol * (kon_rbp * rbp * cam_RR_ABCD_0 - koff_rbp_RR * cam_RR_ABCD_rbp)
120. ca binding to cam_RR_BCD_rbp on site A: ca + cam_RR_BCD_rbp <=> cam_RR_ABCD_rbp
   modifiers: ca, cam_RR_BCD_rbp, cam_RR_ABCD_rbp
   rate = cytosol * (kon_AR * ca * cam_RR_BCD_rbp - koff_AR * cam_RR_ABCD_rbp)
121. ca binding to cam_RR_ACD_rbp on site B: ca + cam_RR_ACD_rbp <=> cam_RR_ABCD_rbp
   modifiers: ca, cam_RR_ACD_rbp, cam_RR_ABCD_rbp
   rate = cytosol * (kon_BR * ca * cam_RR_ACD_rbp - koff_BR * cam_RR_ABCD_rbp)
122. ca binding to cam_RR_ABD_rbp on site C: ca + cam_RR_ABD_rbp <=> cam_RR_ABCD_rbp
   modifiers: ca, cam_RR_ABD_rbp, cam_RR_ABCD_rbp
   rate = cytosol * (kon_CR * ca * cam_RR_ABD_rbp - koff_CR * cam_RR_ABCD_rbp)
123. ca binding to cam_RR_ABC_rbp on site D: ca + cam_RR_ABC_rbp <=> cam_RR_ABCD_rbp
   modifiers: ca, cam_RR_ABC_rbp, cam_RR_ABCD_rbp
   rate = cytosol * (kon_DR * ca * cam_RR_ABC_rbp - koff_DR * cam_RR_ABCD_rbp)
124. tbp binding to cam_RR_ABCD_0: tbp + cam_RR_ABCD_0 <=> cam_RR_ABCD_tbp
   modifiers: tbp, cam_RR_ABCD_0, cam_RR_ABCD_tbp
   rate = cytosol * (kon_tbp * tbp * cam_RR_ABCD_0 - koff_tbp_RR * cam_RR_ABCD_tbp)
125. ca binding to cam_RR_BCD_tbp on site A: ca + cam_RR_BCD_tbp <=> cam_RR_ABCD_tbp
   modifiers: ca, cam_RR_BCD_tbp, cam_RR_ABCD_tbp
   rate = cytosol * (kon_AR * ca * cam_RR_BCD_tbp - koff_AR * cam_RR_ABCD_tbp)
126. ca binding to cam_RR_ACD_tbp on site B: ca + cam_RR_ACD_tbp <=> cam_RR_ABCD_tbp
   modifiers: ca, cam_RR_ACD_tbp, cam_RR_ABCD_tbp
   rate = cytosol * (kon_BR * ca * cam_RR_ACD_tbp - koff_BR * cam_RR_ABCD_tbp)
127. ca binding to cam_RR_ABD_tbp on site C: ca + cam_RR_ABD_tbp <=> cam_RR_ABCD_tbp
   modifiers: ca, cam_RR_ABD_tbp, cam_RR_ABCD_tbp
   rate = cytosol * (kon_CR * ca * cam_RR_ABD_tbp - koff_CR * cam_RR_ABCD_tbp)
128. ca binding to cam_RR_ABC_tbp on site D: ca + cam_RR_ABC_tbp <=> cam_RR_ABCD_tbp
   modifiers: ca, cam_RR_ABC_tbp, cam_RR_ABCD_tbp
   rate = cytosol * (kon_DR * ca * cam_RR_ABC_tbp - koff_DR * cam_RR_ABCD_tbp)
129. rbp binding to cam_RT_0_0: rbp + cam_RT_0_0 <=> cam_RT_0_rbp
   modifiers: rbp, cam_RT_0_0, cam_RT_0_rbp
   rate = cytosol * (kon_rbp * rbp * cam_RT_0_0 - koff_rbp_RT * cam_RT_0_rbp)
130. tbp binding to cam_RT_0_0: tbp + cam_RT_0_0 <=> cam_RT_0_tbp
   modifiers: tbp, cam_RT_0_0, cam_RT_0_tbp
   rate = cytosol * (kon_tbp * tbp * cam_RT_0_0 - koff_tbp_RT * cam_RT_0_tbp)
131. ca binding to cam_RT_0_0 on site A: ca + cam_RT_0_0 <=> cam_RT_A_0
   modifiers: ca, cam_RT_0_0, cam_RT_A_0
   rate = cytosol * (kon_AR * ca * cam_RT_0_0 - koff_AR * cam_RT_A_0)
132. rbp binding to cam_RT_A_0: rbp + cam_RT_A_0 <=> cam_RT_A_rbp
   modifiers: rbp, cam_RT_A_0, cam_RT_A_rbp
   rate = cytosol * (kon_rbp * rbp * cam_RT_A_0 - koff_rbp_RT * cam_RT_A_rbp)
133. ca binding to cam_RT_0_rbp on site A: ca + cam_RT_0_rbp <=> cam_RT_A_rbp
   modifiers: ca, cam_RT_0_rbp, cam_RT_A_rbp
   rate = cytosol * (kon_AR * ca * cam_RT_0_rbp - koff_AR * cam_RT_A_rbp)
134. tbp binding to cam_RT_A_0: tbp + cam_RT_A_0 <=> cam_RT_A_tbp
   modifiers: tbp, cam_RT_A_0, cam_RT_A_tbp
   rate = cytosol * (kon_tbp * tbp * cam_RT_A_0 - koff_tbp_RT * cam_RT_A_tbp)
135. ca binding to cam_RT_0_tbp on site A: ca + cam_RT_0_tbp <=> cam_RT_A_tbp
   modifiers: ca, cam_RT_0_tbp, cam_RT_A_tbp
   rate = cytosol * (kon_AR * ca * cam_RT_0_tbp - koff_AR * cam_RT_A_tbp)
136. ca binding to cam_RT_0_0 on site B: ca + cam_RT_0_0 <=> cam_RT_B_0
   modifiers: ca, cam_RT_0_0, cam_RT_B_0
   rate = cytosol * (kon_BR * ca * cam_RT_0_0 - koff_BR * cam_RT_B_0)
137. rbp binding to cam_RT_B_0: rbp + cam_RT_B_0 <=> cam_RT_B_rbp
   modifiers: rbp, cam_RT_B_0, cam_RT_B_rbp
   rate = cytosol * (kon_rbp * rbp * cam_RT_B_0 - koff_rbp_RT * cam_RT_B_rbp)
138. ca binding to cam_RT_0_rbp on site B: ca + cam_RT_0_rbp <=> cam_RT_B_rbp
   modifiers: ca, cam_RT_0_rbp, cam_RT_B_rbp
   rate = cytosol * (kon_BR * ca * cam_RT_0_rbp - koff_BR * cam_RT_B_rbp)
139. tbp binding to cam_RT_B_0: tbp + cam_RT_B_0 <=> cam_RT_B_tbp
   modifiers: tbp, cam_RT_B_0, cam_RT_B_tbp
   rate = cytosol * (kon_tbp * tbp * cam_RT_B_0 - koff_tbp_RT * cam_RT_B_tbp)
140. ca binding to cam_RT_0_tbp on site B: ca + cam_RT_0_tbp <=> cam_RT_B_tbp
   modifiers: ca, cam_RT_0_tbp, cam_RT_B_tbp
   rate = cytosol * (kon_BR * ca * cam_RT_0_tbp - koff_BR * cam_RT_B_tbp)
141. ca binding to cam_RT_0_0 on site C: ca + cam_RT_0_0 <=> cam_RT_C_0
   modifiers: ca, cam_RT_0_0, cam_RT_C_0
   rate = cytosol * (kon_CT * ca * cam_RT_0_0 - koff_CT * cam_RT_C_0)
142. rbp binding to cam_RT_C_0: rbp + cam_RT_C_0 <=> cam_RT_C_rbp
   modifiers: rbp, cam_RT_C_0, cam_RT_C_rbp
   rate = cytosol * (kon_rbp * rbp * cam_RT_C_0 - koff_rbp_RT * cam_RT_C_rbp)
143. ca binding to cam_RT_0_rbp on site C: ca + cam_RT_0_rbp <=> cam_RT_C_rbp
   modifiers: ca, cam_RT_0_rbp, cam_RT_C_rbp
   rate = cytosol * (kon_CT * ca * cam_RT_0_rbp - koff_CT * cam_RT_C_rbp)
144. tbp binding to cam_RT_C_0: tbp + cam_RT_C_0 <=> cam_RT_C_tbp
   modifiers: tbp, cam_RT_C_0, cam_RT_C_tbp
   rate = cytosol * (kon_tbp * tbp * cam_RT_C_0 - koff_tbp_RT * cam_RT_C_tbp)
145. ca binding to cam_RT_0_tbp on site C: ca + cam_RT_0_tbp <=> cam_RT_C_tbp
   modifiers: ca, cam_RT_0_tbp, cam_RT_C_tbp
   rate = cytosol * (kon_CT * ca * cam_RT_0_tbp - koff_CT * cam_RT_C_tbp)
146. ca binding to cam_RT_0_0 on site D: ca + cam_RT_0_0 <=> cam_RT_D_0
   modifiers: ca, cam_RT_0_0, cam_RT_D_0
   rate = cytosol * (kon_DT * ca * cam_RT_0_0 - koff_DT * cam_RT_D_0)
147. rbp binding to cam_RT_D_0: rbp + cam_RT_D_0 <=> cam_RT_D_rbp
   modifiers: rbp, cam_RT_D_0, cam_RT_D_rbp
   rate = cytosol * (kon_rbp * rbp * cam_RT_D_0 - koff_rbp_RT * cam_RT_D_rbp)
148. ca binding to cam_RT_0_rbp on site D: ca + cam_RT_0_rbp <=> cam_RT_D_rbp
   modifiers: ca, cam_RT_0_rbp, cam_RT_D_rbp
   rate = cytosol * (kon_DT * ca * cam_RT_0_rbp - koff_DT * cam_RT_D_rbp)
149. tbp binding to cam_RT_D_0: tbp + cam_RT_D_0 <=> cam_RT_D_tbp
   modifiers: tbp, cam_RT_D_0, cam_RT_D_tbp
   rate = cytosol * (kon_tbp * tbp * cam_RT_D_0 - koff_tbp_RT * cam_RT_D_tbp)
150. ca binding to cam_RT_0_tbp on site D: ca + cam_RT_0_tbp <=> cam_RT_D_tbp
   modifiers: ca, cam_RT_0_tbp, cam_RT_D_tbp
   rate = cytosol * (kon_DT * ca * cam_RT_0_tbp - koff_DT * cam_RT_D_tbp)
151. ca binding to cam_RT_B_0 on site A: ca + cam_RT_B_0 <=> cam_RT_AB_0
   modifiers: ca, cam_RT_B_0, cam_RT_AB_0
   rate = cytosol * (kon_AR * ca * cam_RT_B_0 - koff_AR * cam_RT_AB_0)
152. ca binding to cam_RT_A_0 on site B: ca + cam_RT_A_0 <=> cam_RT_AB_0
   modifiers: ca, cam_RT_A_0, cam_RT_AB_0
   rate = cytosol * (kon_BR * ca * cam_RT_A_0 - koff_BR * cam_RT_AB_0)
153. rbp binding to cam_RT_AB_0: rbp + cam_RT_AB_0 <=> cam_RT_AB_rbp
   modifiers: rbp, cam_RT_AB_0, cam_RT_AB_rbp
   rate = cytosol * (kon_rbp * rbp * cam_RT_AB_0 - koff_rbp_RT * cam_RT_AB_rbp)
154. ca binding to cam_RT_B_rbp on site A: ca + cam_RT_B_rbp <=> cam_RT_AB_rbp
   modifiers: ca, cam_RT_B_rbp, cam_RT_AB_rbp
   rate = cytosol * (kon_AR * ca * cam_RT_B_rbp - koff_AR * cam_RT_AB_rbp)
155. ca binding to cam_RT_A_rbp on site B: ca + cam_RT_A_rbp <=> cam_RT_AB_rbp
   modifiers: ca, cam_RT_A_rbp, cam_RT_AB_rbp
   rate = cytosol * (kon_BR * ca * cam_RT_A_rbp - koff_BR * cam_RT_AB_rbp)
156. tbp binding to cam_RT_AB_0: tbp + cam_RT_AB_0 <=> cam_RT_AB_tbp
   modifiers: tbp, cam_RT_AB_0, cam_RT_AB_tbp
   rate = cytosol * (kon_tbp * tbp * cam_RT_AB_0 - koff_tbp_RT * cam_RT_AB_tbp)
157. ca binding to cam_RT_B_tbp on site A: ca + cam_RT_B_tbp <=> cam_RT_AB_tbp
   modifiers: ca, cam_RT_B_tbp, cam_RT_AB_tbp
   rate = cytosol * (kon_AR * ca * cam_RT_B_tbp - koff_AR * cam_RT_AB_tbp)
158. ca binding to cam_RT_A_tbp on site B: ca + cam_RT_A_tbp <=> cam_RT_AB_tbp
   modifiers: ca, cam_RT_A_tbp, cam_RT_AB_tbp
   rate = cytosol * (kon_BR * ca * cam_RT_A_tbp - koff_BR * cam_RT_AB_tbp)
159. ca binding to cam_RT_C_0 on site A: ca + cam_RT_C_0 <=> cam_RT_AC_0
   modifiers: ca, cam_RT_C_0, cam_RT_AC_0
   rate = cytosol * (kon_AR * ca * cam_RT_C_0 - koff_AR * cam_RT_AC_0)
160. ca binding to cam_RT_A_0 on site C: ca + cam_RT_A_0 <=> cam_RT_AC_0
   modifiers: ca, cam_RT_A_0, cam_RT_AC_0
   rate = cytosol * (kon_CT * ca * cam_RT_A_0 - koff_CT * cam_RT_AC_0)
161. rbp binding to cam_RT_AC_0: rbp + cam_RT_AC_0 <=> cam_RT_AC_rbp
   modifiers: rbp, cam_RT_AC_0, cam_RT_AC_rbp
   rate = cytosol * (kon_rbp * rbp * cam_RT_AC_0 - koff_rbp_RT * cam_RT_AC_rbp)
162. ca binding to cam_RT_C_rbp on site A: ca + cam_RT_C_rbp <=> cam_RT_AC_rbp
   modifiers: ca, cam_RT_C_rbp, cam_RT_AC_rbp
   rate = cytosol * (kon_AR * ca * cam_RT_C_rbp - koff_AR * cam_RT_AC_rbp)
163. ca binding to cam_RT_A_rbp on site C: ca + cam_RT_A_rbp <=> cam_RT_AC_rbp
   modifiers: ca, cam_RT_A_rbp, cam_RT_AC_rbp
   rate = cytosol * (kon_CT * ca * cam_RT_A_rbp - koff_CT * cam_RT_AC_rbp)
164. tbp binding to cam_RT_AC_0: tbp + cam_RT_AC_0 <=> cam_RT_AC_tbp
   modifiers: tbp, cam_RT_AC_0, cam_RT_AC_tbp
   rate = cytosol * (kon_tbp * tbp * cam_RT_AC_0 - koff_tbp_RT * cam_RT_AC_tbp)
165. ca binding to cam_RT_C_tbp on site A: ca + cam_RT_C_tbp <=> cam_RT_AC_tbp
   modifiers: ca, cam_RT_C_tbp, cam_RT_AC_tbp
   rate = cytosol * (kon_AR * ca * cam_RT_C_tbp - koff_AR * cam_RT_AC_tbp)
166. ca binding to cam_RT_A_tbp on site C: ca + cam_RT_A_tbp <=> cam_RT_AC_tbp
   modifiers: ca, cam_RT_A_tbp, cam_RT_AC_tbp
   rate = cytosol * (kon_CT * ca * cam_RT_A_tbp - koff_CT * cam_RT_AC_tbp)
167. ca binding to cam_RT_D_0 on site A: ca + cam_RT_D_0 <=> cam_RT_AD_0
   modifiers: ca, cam_RT_D_0, cam_RT_AD_0
   rate = cytosol * (kon_AR * ca * cam_RT_D_0 - koff_AR * cam_RT_AD_0)
168. ca binding to cam_RT_A_0 on site D: ca + cam_RT_A_0 <=> cam_RT_AD_0
   modifiers: ca, cam_RT_A_0, cam_RT_AD_0
   rate = cytosol * (kon_DT * ca * cam_RT_A_0 - koff_DT * cam_RT_AD_0)
169. rbp binding to cam_RT_AD_0: rbp + cam_RT_AD_0 <=> cam_RT_AD_rbp
   modifiers: rbp, cam_RT_AD_0, cam_RT_AD_rbp
   rate = cytosol * (kon_rbp * rbp * cam_RT_AD_0 - koff_rbp_RT * cam_RT_AD_rbp)
170. ca binding to cam_RT_D_rbp on site A: ca + cam_RT_D_rbp <=> cam_RT_AD_rbp
   modifiers: ca, cam_RT_D_rbp, cam_RT_AD_rbp
   rate = cytosol * (kon_AR * ca * cam_RT_D_rbp - koff_AR * cam_RT_AD_rbp)
171. ca binding to cam_RT_A_rbp on site D: ca + cam_RT_A_rbp <=> cam_RT_AD_rbp
   modifiers: ca, cam_RT_A_rbp, cam_RT_AD_rbp
   rate = cytosol * (kon_DT * ca * cam_RT_A_rbp - koff_DT * cam_RT_AD_rbp)
172. tbp binding to cam_RT_AD_0: tbp + cam_RT_AD_0 <=> cam_RT_AD_tbp
   modifiers: tbp, cam_RT_AD_0, cam_RT_AD_tbp
   rate = cytosol * (kon_tbp * tbp * cam_RT_AD_0 - koff_tbp_RT * cam_RT_AD_tbp)
173. ca binding to cam_RT_D_tbp on site A: ca + cam_RT_D_tbp <=> cam_RT_AD_tbp
   modifiers: ca, cam_RT_D_tbp, cam_RT_AD_tbp
   rate = cytosol * (kon_AR * ca * cam_RT_D_tbp - koff_AR * cam_RT_AD_tbp)
174. ca binding to cam_RT_A_tbp on site D: ca + cam_RT_A_tbp <=> cam_RT_AD_tbp
   modifiers: ca, cam_RT_A_tbp, cam_RT_AD_tbp
   rate = cytosol * (kon_DT * ca * cam_RT_A_tbp - koff_DT * cam_RT_AD_tbp)
175. ca binding to cam_RT_C_0 on site B: ca + cam_RT_C_0 <=> cam_RT_BC_0
   modifiers: ca, cam_RT_C_0, cam_RT_BC_0
   rate = cytosol * (kon_BR * ca * cam_RT_C_0 - koff_BR * cam_RT_BC_0)
176. ca binding to cam_RT_B_0 on site C: ca + cam_RT_B_0 <=> cam_RT_BC_0
   modifiers: ca, cam_RT_B_0, cam_RT_BC_0
   rate = cytosol * (kon_CT * ca * cam_RT_B_0 - koff_CT * cam_RT_BC_0)
177. rbp binding to cam_RT_BC_0: rbp + cam_RT_BC_0 <=> cam_RT_BC_rbp
   modifiers: rbp, cam_RT_BC_0, cam_RT_BC_rbp
   rate = cytosol * (kon_rbp * rbp * cam_RT_BC_0 - koff_rbp_RT * cam_RT_BC_rbp)
178. ca binding to cam_RT_C_rbp on site B: ca + cam_RT_C_rbp <=> cam_RT_BC_rbp
   modifiers: ca, cam_RT_C_rbp, cam_RT_BC_rbp
   rate = cytosol * (kon_BR * ca * cam_RT_C_rbp - koff_BR * cam_RT_BC_rbp)
179. ca binding to cam_RT_B_rbp on site C: ca + cam_RT_B_rbp <=> cam_RT_BC_rbp
   modifiers: ca, cam_RT_B_rbp, cam_RT_BC_rbp
   rate = cytosol * (kon_CT * ca * cam_RT_B_rbp - koff_CT * cam_RT_BC_rbp)
180. tbp binding to cam_RT_BC_0: tbp + cam_RT_BC_0 <=> cam_RT_BC_tbp
   modifiers: tbp, cam_RT_BC_0, cam_RT_BC_tbp
   rate = cytosol * (kon_tbp * tbp * cam_RT_BC_0 - koff_tbp_RT * cam_RT_BC_tbp)
181. ca binding to cam_RT_C_tbp on site B: ca + cam_RT_C_tbp <=> cam_RT_BC_tbp
   modifiers: ca, cam_RT_C_tbp, cam_RT_BC_tbp
   rate = cytosol * (kon_BR * ca * cam_RT_C_tbp - koff_BR * cam_RT_BC_tbp)
182. ca binding to cam_RT_B_tbp on site C: ca + cam_RT_B_tbp <=> cam_RT_BC_tbp
   modifiers: ca, cam_RT_B_tbp, cam_RT_BC_tbp
   rate = cytosol * (kon_CT * ca * cam_RT_B_tbp - koff_CT * cam_RT_BC_tbp)
183. ca binding to cam_RT_D_0 on site B: ca + cam_RT_D_0 <=> cam_RT_BD_0
   modifiers: ca, cam_RT_D_0, cam_RT_BD_0
   rate = cytosol * (kon_BR * ca * cam_RT_D_0 - koff_BR * cam_RT_BD_0)
184. ca binding to cam_RT_B_0 on site D: ca + cam_RT_B_0 <=> cam_RT_BD_0
   modifiers: ca, cam_RT_B_0, cam_RT_BD_0
   rate = cytosol * (kon_DT * ca * cam_RT_B_0 - koff_DT * cam_RT_BD_0)
185. rbp binding to cam_RT_BD_0: rbp + cam_RT_BD_0 <=> cam_RT_BD_rbp
   modifiers: rbp, cam_RT_BD_0, cam_RT_BD_rbp
   rate = cytosol * (kon_rbp * rbp * cam_RT_BD_0 - koff_rbp_RT * cam_RT_BD_rbp)
186. ca binding to cam_RT_D_rbp on site B: ca + cam_RT_D_rbp <=> cam_RT_BD_rbp
   modifiers: ca, cam_RT_D_rbp, cam_RT_BD_rbp
   rate = cytosol * (kon_BR * ca * cam_RT_D_rbp - koff_BR * cam_RT_BD_rbp)
187. ca binding to cam_RT_B_rbp on site D: ca + cam_RT_B_rbp <=> cam_RT_BD_rbp
   modifiers: ca, cam_RT_B_rbp, cam_RT_BD_rbp
   rate = cytosol * (kon_DT * ca * cam_RT_B_rbp - koff_DT * cam_RT_BD_rbp)
188. tbp binding to cam_RT_BD_0: tbp + cam_RT_BD_0 <=> cam_RT_BD_tbp
   modifiers: tbp, cam_RT_BD_0, cam_RT_BD_tbp
   rate = cytosol * (kon_tbp * tbp * cam_RT_BD_0 - koff_tbp_RT * cam_RT_BD_tbp)
189. ca binding to cam_RT_D_tbp on site B: ca + cam_RT_D_tbp <=> cam_RT_BD_tbp
   modifiers: ca, cam_RT_D_tbp, cam_RT_BD_tbp
   rate = cytosol * (kon_BR * ca * cam_RT_D_tbp - koff_BR * cam_RT_BD_tbp)
190. ca binding to cam_RT_B_tbp on site D: ca + cam_RT_B_tbp <=> cam_RT_BD_tbp
   modifiers: ca, cam_RT_B_tbp, cam_RT_BD_tbp
   rate = cytosol * (kon_DT * ca * cam_RT_B_tbp - koff_DT * cam_RT_BD_tbp)
191. ca binding to cam_RT_D_0 on site C: ca + cam_RT_D_0 <=> cam_RT_CD_0
   modifiers: ca, cam_RT_D_0, cam_RT_CD_0
   rate = cytosol * (kon_CT * ca * cam_RT_D_0 - koff_CT * cam_RT_CD_0)
192. ca binding to cam_RT_C_0 on site D: ca + cam_RT_C_0 <=> cam_RT_CD_0
   modifiers: ca, cam_RT_C_0, cam_RT_CD_0
   rate = cytosol * (kon_DT * ca * cam_RT_C_0 - koff_DT * cam_RT_CD_0)
193. rbp binding to cam_RT_CD_0: rbp + cam_RT_CD_0 <=> cam_RT_CD_rbp
   modifiers: rbp, cam_RT_CD_0, cam_RT_CD_rbp
   rate = cytosol * (kon_rbp * rbp * cam_RT_CD_0 - koff_rbp_RT * cam_RT_CD_rbp)
194. ca binding to cam_RT_D_rbp on site C: ca + cam_RT_D_rbp <=> cam_RT_CD_rbp
   modifiers: ca, cam_RT_D_rbp, cam_RT_CD_rbp
   rate = cytosol * (kon_CT * ca * cam_RT_D_rbp - koff_CT * cam_RT_CD_rbp)
195. ca binding to cam_RT_C_rbp on site D: ca + cam_RT_C_rbp <=> cam_RT_CD_rbp
   modifiers: ca, cam_RT_C_rbp, cam_RT_CD_rbp
   rate = cytosol * (kon_DT * ca * cam_RT_C_rbp - koff_DT * cam_RT_CD_rbp)
196. tbp binding to cam_RT_CD_0: tbp + cam_RT_CD_0 <=> cam_RT_CD_tbp
   modifiers: tbp, cam_RT_CD_0, cam_RT_CD_tbp
   rate = cytosol * (kon_tbp * tbp * cam_RT_CD_0 - koff_tbp_RT * cam_RT_CD_tbp)
197. ca binding to cam_RT_D_tbp on site C: ca + cam_RT_D_tbp <=> cam_RT_CD_tbp
   modifiers: ca, cam_RT_D_tbp, cam_RT_CD_tbp
   rate = cytosol * (kon_CT * ca * cam_RT_D_tbp - koff_CT * cam_RT_CD_tbp)
198. ca binding to cam_RT_C_tbp on site D: ca + cam_RT_C_tbp <=> cam_RT_CD_tbp
   modifiers: ca, cam_RT_C_tbp, cam_RT_CD_tbp
   rate = cytosol * (kon_DT * ca * cam_RT_C_tbp - koff_DT * cam_RT_CD_tbp)
199. ca binding to cam_RT_BC_0 on site A: ca + cam_RT_BC_0 <=> cam_RT_ABC_0
   modifiers: ca, cam_RT_BC_0, cam_RT_ABC_0
   rate = cytosol * (kon_AR * ca * cam_RT_BC_0 - koff_AR * cam_RT_ABC_0)
200. ca binding to cam_RT_AC_0 on site B: ca + cam_RT_AC_0 <=> cam_RT_ABC_0
   modifiers: ca, cam_RT_AC_0, cam_RT_ABC_0
   rate = cytosol * (kon_BR * ca * cam_RT_AC_0 - koff_BR * cam_RT_ABC_0)
201. ca binding to cam_RT_AB_0 on site C: ca + cam_RT_AB_0 <=> cam_RT_ABC_0
   modifiers: ca, cam_RT_AB_0, cam_RT_ABC_0
   rate = cytosol * (kon_CT * ca * cam_RT_AB_0 - koff_CT * cam_RT_ABC_0)
202. rbp binding to cam_RT_ABC_0: rbp + cam_RT_ABC_0 <=> cam_RT_ABC_rbp
   modifiers: rbp, cam_RT_ABC_0, cam_RT_ABC_rbp
   rate = cytosol * (kon_rbp * rbp * cam_RT_ABC_0 - koff_rbp_RT * cam_RT_ABC_rbp)
203. ca binding to cam_RT_BC_rbp on site A: ca + cam_RT_BC_rbp <=> cam_RT_ABC_rbp
   modifiers: ca, cam_RT_BC_rbp, cam_RT_ABC_rbp
   rate = cytosol * (kon_AR * ca * cam_RT_BC_rbp - koff_AR * cam_RT_ABC_rbp)
204. ca binding to cam_RT_AC_rbp on site B: ca + cam_RT_AC_rbp <=> cam_RT_ABC_rbp
   modifiers: ca, cam_RT_AC_rbp, cam_RT_ABC_rbp
   rate = cytosol * (kon_BR * ca * cam_RT_AC_rbp - koff_BR * cam_RT_ABC_rbp)
205. ca binding to cam_RT_AB_rbp on site C: ca + cam_RT_AB_rbp <=> cam_RT_ABC_rbp
   modifiers: ca, cam_RT_AB_rbp, cam_RT_ABC_rbp
   rate = cytosol * (kon_CT * ca * cam_RT_AB_rbp - koff_CT * cam_RT_ABC_rbp)
206. tbp binding to cam_RT_ABC_0: tbp + cam_RT_ABC_0 <=> cam_RT_ABC_tbp
   modifiers: tbp, cam_RT_ABC_0, cam_RT_ABC_tbp
   rate = cytosol * (kon_tbp * tbp * cam_RT_ABC_0 - koff_tbp_RT * cam_RT_ABC_tbp)
207. ca binding to cam_RT_BC_tbp on site A: ca + cam_RT_BC_tbp <=> cam_RT_ABC_tbp
   modifiers: ca, cam_RT_BC_tbp, cam_RT_ABC_tbp
   rate = cytosol * (kon_AR * ca * cam_RT_BC_tbp - koff_AR * cam_RT_ABC_tbp)
208. ca binding to cam_RT_AC_tbp on site B: ca + cam_RT_AC_tbp <=> cam_RT_ABC_tbp
   modifiers: ca, cam_RT_AC_tbp, cam_RT_ABC_tbp
   rate = cytosol * (kon_BR * ca * cam_RT_AC_tbp - koff_BR * cam_RT_ABC_tbp)